PRAMEF12 (Homo sapiens): relations recorded in Comparative Toxicogenomics Database

PRAMEF12 is affected by benzo[a]pyrene [PMID 27901495]; cyclosporin A [PMID 27989131]; propanal [PMID 26079696]; sodium arsenite [PMID 28589171].